ModelSEED biochemistry: compounds

5'-chloroformycin (cpd22128): formula C10H12ClN5O4, charge 0, mass 301.0; SMILES Nc1nc(Cl)nc2c([C@@H]3O[C@H](CO)[C@@H](O)[C@H]3O)[nH]nc12; InChIKey BNEHEACQOZFLPX-UOQNBVRUSA-N; MetaCyc 5-CHLOROFORMYCIN
5-CarboxyMeAmMe-2-O-MeU34-tRNALeu (cpd22129): formula C13H17N3O14P2R2, charge -2; SMILES *OP(=O)([O-])OC[C@H]1O[C@@H](n2cc(C[NH2+]CC(=O)[O-])c(=O)[nH]c2=O)[C@H](OC)[C@@H]1OP(=O)([O-])O*; synonyms a 5-carboxymethylaminomethyl-2'-O-methyluridine34 in tRNALeu; a 5-carboxymethylaminomethyl-2'-O-methyluridine in tRNA; MetaCyc 5-CarboxyMeAmMe-2-O-MeU34-tRNALeu, tRNA-containing-5-CarbMeAminome-2-methUr; reaction: S-Adenosyl-L-methionine + 5-carbo-me-ami-me-ur-34-tRNALeu <=> S-Adenosyl-homocysteine + H+ + 5-CarboxyMeAmMe-2-O-MeU34-tRNALeu (rxn22200)
5'-ethylthioadenosine (cpd22131): formula C12H17N5O3S, charge 0, mass 311.0; SMILES CCSC[C@H]1O[C@@H](n2cnc3c(N)ncnc32)[C@H](O)[C@@H]1O; InChIKey HMXHURAGFHWODC-WOUKDFQISA-N; MetaCyc 5-ETHYLTHIOADENOSINE
5-GLUTAMYL-D-GLUTAMYL-PEPTIDE (cpd22132): MetaCyc 5-GLUTAMYL-D-GLUTAMYL-PEPTIDE; reaction: D-Glutamine + D-GLUTAMYL-PEPTIDE <=> NH3 + 5-GLUTAMYL-D-GLUTAMYL-PEPTIDE (rxn17488)
5-hydroxy-CTP (cpd22133): formula C9H12N3O15P3, charge -4, mass 499.0; SMILES Nc1nc(=O)n([C@@H]2O[C@H](COP(=O)([O-])OP(=O)([O-])OP(=O)([O-])[O-])[C@@H](O)[C@H]2O)cc1O; InChIKey DMFODUNDODUQKK-UAKXSSHOSA-J; synonyms 5-hydroxycytidine triphosphate; MetaCyc 5-HYDROXY-CTP; reaction: H2O + 5-hydroxy-CTP => PPi + H+ + 5-hydroxy-CMP (rxn43334)
5-hydroxy-pipecolate (cpd22135): formula C6H11NO3, charge 0, mass 145.0; SMILES O=C([O-])C1CCC(O)C[NH2+]1; InChIKey RKEYKDXXZCICFZ-UHFFFAOYSA-N; synonyms 5-hydroxypipecolate; 5-hydroxypiperidine-2-carboxylate; MetaCyc 5-HYDROXY-PIPECOLATE
5-Hydroxyfurocoumarins (cpd22136): formula C11O4R5, charge -1; SMILES *c1oc2c(*)c3oc(=O)c(*)c(*)c3c([O-])c2c1*; MetaCyc 5-Hydroxyfurocoumarins; reaction: S-Adenosyl-L-methionine + 5-Hydroxyfurocoumarins <=> S-Adenosyl-homocysteine + 5-Methoxyfurocoumarins (rxn24930)
5-iodopentaphosphonate (cpd22137): formula C4H9IO3P, charge -1, mass 264.0; SMILES O=P([O-])(O)CCCCI; InChIKey GLMSALLPLPLEGI-UHFFFAOYSA-M; MetaCyc 5-IODOPENTAPHOSPHONATE
5-isobutylthioribose (cpd22138): formula C9H18O4S, charge 0, mass 222.0; SMILES CC(C)CSCC(=O)C(O)C(O)CO; InChIKey GSVXPSSKBYKQNY-UHFFFAOYSA-N; MetaCyc 5-ISOBUTYLTHIORIBOSE
5-methyl-DL-tryptophan (cpd22141): formula C12H14N2O2, charge 0, mass 218.0; SMILES Cc1ccc2[nH]cc(CC([NH3+])C(=O)[O-])c2c1; InChIKey HUNCSWANZMJLPM-UHFFFAOYSA-N; synonyms 5-methyltryptophan; D,L-5-methyltryptophan; MetaCyc 5-METHYL-DL-TRYPTOPHAN
5-methylaminomethyl-2-selenouridine (cpd22143): formula C11H18N3O5Se, charge 1, mass 350.0; SMILES C[NH2+]Cc1cn([C@@H]2O[C@H](CO)[C@@H](O)[C@H]2O)c(=[Se])[nH]c1=O; InChIKey LKYNRXHIWDCZMH-FDDDBJFASA-O; synonyms mnm(5)se(2)U; MetaCyc 5-METHYLAMINOMETHYL-2-SELENOURIDINE
5-methylaminomethyl-2-thiouridine (cpd22144): formula C12H20N3O5S, charge 1, mass 303.0; SMILES C[NH2+]CCc1cn([C@@H]2O[C@H](CO)[C@@H](O)[C@H]2O)c(=S)[nH]c1=O; InChIKey XSBMBRSZUADHCN-TURQNECASA-O; synonyms mnm5s2U; MetaCyc 5-METHYLAMINOMETHYL-2-THIOURIDINE
5-METHYLCYTOSINE-34-TRNA-PRECURSORS (cpd22145): formula C10H13N3O11P2R2, charge -2; SMILES *OP(=O)([O-])OC[C@H]1O[C@@H](n2cc(C)c(N)nc2=O)[C@H](O)[C@@H]1OP(=O)([O-])O*; synonyms a 5 methylcytosine34 in tRNA precursor; MetaCyc 5-METHYLCYTOSINE-34-TRNA-PRECURSORS; reaction: S-Adenosyl-L-methionine + Cytosine-34-tRNA-Precursors <=> S-Adenosyl-homocysteine + H+ + 5-METHYLCYTOSINE-34-TRNA-PRECURSORS (rxn22194)
5'-Mtf (cpd22146): formula C11H15N5O3S, charge 0, mass 297.0; SMILES CSC[C@H]1O[C@@H](c2[nH]nc3c(N)ncnc23)[C@H](O)[C@@H]1O; InChIKey MKHSXTZLSSHHQZ-LFAOKBQASA-N; synonyms 5'-(methylsulfanyl)formycin; 5'-methylthiocoformycin; 5'-methylthioformycin; D-Ribitol, 1-C-(7-amino-1H-pyrazolo(4,3-d)pyrimidin-3-yl)-1,4-anhydro-5-S-methyl-5-thio-, (S)-; MTCF; MetaCyc 5-METHYLTHIOFORMYCIN
5'-methylthiotubercidin (cpd22147): formula C12H17N4O3S, charge 1, mass 296.0; SMILES CSC[C@H]1O[C@@H](n2ccc3c(N)[nH+]cnc32)[C@H](O)[C@@H]1O; InChIKey WBPLMFVTQMIPLW-MFYTUXHUSA-O; synonyms 5'-(methylsulfanyl)tubercidin; 7-(5-S-methyl-5-thio-beta-D-ribofuranosyl)-7H-pyrrolo(2,3-d)pyrimidin-4-amine; MetaCyc 5-METHYLTHIOTUBERCIDIN
5-Methylcytosine-38-in-tRNAs (cpd22149): formula C10H13N3O11P2R2, charge -2; SMILES *OP(=O)([O-])OC[C@H]1O[C@@H](n2cc(C)c(N)nc2=O)[C@H](O)[C@@H]1OP(=O)([O-])O*; synonyms a 5-methylcytosine38 in tRNA; MetaCyc 5-Methylcytosine-38-in-tRNAs; reaction: S-Adenosyl-L-methionine + Cytosine-38-in-tRNAs <=> S-Adenosyl-homocysteine + H+ + 5-Methylcytosine-38-in-tRNAs (rxn22195)
5-Methylcytosine-40-tRNA-Precursors (cpd22150): formula C10H13N3O11P2R2, charge -2; SMILES *OP(=O)([O-])OC[C@H]1O[C@@H](n2cc(C)c(N)nc2=O)[C@H](O)[C@@H]1OP(=O)([O-])O*; synonyms a 5 methylcytosine40 in tRNA precursor; MetaCyc 5-Methylcytosine-40-tRNA-Precursors; reaction: S-Adenosyl-L-methionine + Cytosine-40-tRNA-Precursors <=> S-Adenosyl-homocysteine + H+ + 5-Methylcytosine-40-tRNA-Precursors (rxn22196)
5-Methylcytosine-48-tRNAs (cpd22151): formula C10H13N3O11P2R2, charge -2; SMILES *OP(=O)([O-])OC[C@H]1O[C@@H](n2cc(C)c(N)nc2=O)[C@H](O)[C@@H]1OP(=O)([O-])O*; synonyms a 5-methylcytosine48 in tRNA; MetaCyc 5-Methylcytosine-48-tRNAs; reaction: S-Adenosyl-L-methionine + Cytosine-48-tRNAs <=> S-Adenosyl-homocysteine + H+ + 5-Methylcytosine-48-tRNAs (rxn22197)
5-Methylcytosine-49-tRNAs (cpd22152): formula C10H13N3O11P2R2, charge -2; SMILES *OP(=O)([O-])OC[C@H]1O[C@@H](n2cc(C)c(N)nc2=O)[C@H](O)[C@@H]1OP(=O)([O-])O*; synonyms a 5-methylcytosine49 in tRNA; MetaCyc 5-Methylcytosine-49-tRNAs; reaction: S-Adenosyl-L-methionine + Cytosine-49-tRNAs <=> S-Adenosyl-homocysteine + H+ + 5-Methylcytosine-49-tRNAs (rxn22198)
5'-n-propylthioadenosine (cpd22154): formula C13H19N5O3S, charge 0, mass 325.0; SMILES CCCSC[C@H]1O[C@@H](n2cnc3c(N)ncnc32)[C@H](O)[C@@H]1O; InChIKey IVGJMPBYPXLAAV-QYVSTXNMSA-N; MetaCyc 5-N-PROPYLTHIOADENOSINE
5'-(p-nitrophenyl)thioadenosine (cpd22156): formula C16H16N6O5S, charge 0, mass 404.0; SMILES Nc1ncnc2c1ncn2[C@@H]1O[C@H](CSc2ccc([N+](=O)[O-])cc2)[C@@H](O)[C@H]1O; InChIKey FBKPPTASIYMHFC-XNIJJKJLSA-N; MetaCyc 5-P-NITROPHENYLTHIOADENOSINE
5-phosphoribosyl-4,5-aminoimidazole (cpd22157): formula C8H14N4O7P, charge -1, mass 310.0; SMILES Nc1[nH+]cn(C2OC(COP(=O)([O-])[O-])C(O)C2O)c1N; InChIKey PKXUUULOGWWIMV-UHFFFAOYSA-M; MetaCyc 5-PHOSPHORIBOSYL-45-AMINOIMIDAZOLE
5-Prime-Adenylylated-Polynucleotide (cpd22162): MetaCyc 5-Prime-Adenylylated-Polynucleotide; reaction: ATP + 5-Phosphopolynucleotides <=> PPi + 5-Prime-Adenylylated-Polynucleotide (rxn26433)
(+-)-5-[(tert-butylamino)-2'-hydroxypropoxy]-1,2,3,4-tetrahydro-1-naphthol (cpd22163): formula C17H28NO3, charge 1, mass 293.0; SMILES CC(C)(C)[NH2+]CC(O)COc1cccc2c1CCCC2O; InChIKey LGXDICLRWHYEIS-UHFFFAOYSA-O; MetaCyc 5-TERT-BUTYLAMINOL-2-HYDROXYPRO-1234-TET; reaction: NADP + (+-)-5-[(tert-butylamino)-2'-hydroxypropoxy]-1,2,3,4-tetrahydro-1-naphthol <=> NADPH + H+ + (+-)-5-[(tert-butylamino)-2'-hydroxypropoxy]-3,4-dihydro-1(2H)-naphthalenone (rxn19486)
(+-)-5-[(tert-butylamino)-2'-hydroxypropoxy]-3,4-dihydro-1(2H)-naphthalenone (cpd22164): formula C17H26NO3, charge 1, mass 291.0; SMILES CC(C)(C)[NH2+]CC(O)COc1cccc2c1CCCC2=O; InChIKey IXHBTMCLRNMKHZ-UHFFFAOYSA-O; MetaCyc 5-TERT-BUTYLAMINOL-2-HYDROXYPRO-34-DIHYD; reaction: NADP + (+-)-5-[(tert-butylamino)-2'-hydroxypropoxy]-1,2,3,4-tetrahydro-1-naphthol <=> NADPH + H+ + (+-)-5-[(tert-butylamino)-2'-hydroxypropoxy]-3,4-dihydro-1(2H)-naphthalenone (rxn19486)
5-phosphodinucleotides (cpd22167): synonyms a 5' phosphodinucleotide; MetaCyc 5-phosphodinucleotides; reaction: Double-Stranded-DNAs <=> 5-phosphodinucleotides + 5-phosphooligonucleotides (rxn17813)
56-Dihydrouracil16-in-tRNAs (cpd22169): formula C9H12N2O12P2R2, charge -2; SMILES *OP(=O)([O-])OC[C@H]1O[C@@H](N2CCC(=O)NC2=O)[C@H](O)[C@@H]1OP(=O)([O-])O*; synonyms a 5,6-dihydrouracil in tRNA; a 5,6-dihydrouracil16 in tRNA; tRNA containing 5,6-dihydrouracil; MetaCyc 5-6-DihydroUracil-tRNAs, 56-Dihydrouracil16-in-tRNAs; reaction: 56-Dihydrouracil16-in-tRNAs + NAD-P-OR-NOP <=> H+ + NADH-P-OR-NOP + Uracil16-in-tRNAs (rxn22917)
56-Dihydrouracil17-in-tRNAs (cpd22170): formula C9H12N2O12P2R2, charge -2; SMILES *OP(=O)([O-])OC[C@H]1O[C@@H](N2CCC(=O)NC2=O)[C@H](O)[C@@H]1OP(=O)([O-])O*; synonyms a 5,6-dihydrouracil17 in tRNA; MetaCyc 56-Dihydrouracil17-in-tRNAs; reaction: 56-Dihydrouracil17-in-tRNAs + NAD-P-OR-NOP <=> H+ + NADH-P-OR-NOP + Uracil17-in-tRNAs (rxn22918)
56-Dihydrouracil20-in-tRNAs (cpd22171): formula C9H12N2O12P2R2, charge -2; SMILES *OP(=O)([O-])OC[C@H]1O[C@@H](N2CCC(=O)NC2=O)[C@H](O)[C@@H]1OP(=O)([O-])O*; synonyms a 5,6-dihydrouracil20 in tRNA; MetaCyc 56-Dihydrouracil20-in-tRNAs; reaction: 56-Dihydrouracil20-in-tRNAs + NAD-P-OR-NOP <=> H+ + NADH-P-OR-NOP + Uracil20-in-tRNAs (rxn22919)
56-Dihydrouracil20a-in-tRNAs (cpd22172): formula C9H12N2O12P2R2, charge -2; SMILES *OP(=O)([O-])OC[C@H]1O[C@@H](N2CCC(=O)NC2=O)[C@H](O)[C@@H]1OP(=O)([O-])O*; synonyms a 5,6-dihydrouracil20a in tRNA; MetaCyc 56-Dihydrouracil20a-in-tRNAs; reaction: 56-Dihydrouracil20a-in-tRNAs + NAD-P-OR-NOP <=> H+ + NADH-P-OR-NOP + Uracil20a-in-tRNAs (rxn22935)
56-Dihydrouracil20b-in-tRNAs (cpd22173): formula C9H12N2O12P2R2, charge -2; SMILES *OP(=O)([O-])OC[C@H]1O[C@@H](N2CCC(=O)NC2=O)[C@H](O)[C@@H]1OP(=O)([O-])O*; synonyms a 5,6-dihydrouracil20b in tRNA; MetaCyc 56-Dihydrouracil20b-in-tRNAs; reaction: 56-Dihydrouracil20b-in-tRNAs + NAD-P-OR-NOP <=> H+ + NADH-P-OR-NOP + Uracil20b-in-tRNAs (rxn22936)
56-Dihydrouracil47-in-tRNAs (cpd22174): formula C9H12N2O12P2R2, charge -2; SMILES *OP(=O)([O-])OC[C@H]1O[C@@H](N2CCC(=O)NC2=O)[C@H](O)[C@@H]1OP(=O)([O-])O*; synonyms a 5,6-dihydrouracil47 in tRNA; MetaCyc 56-Dihydrouracil47-in-tRNAs; reaction: 56-Dihydrouracil47-in-tRNAs + NAD-P-OR-NOP <=> H+ + NADH-P-OR-NOP + Uracil47-in-tRNAs (rxn22920)
5S-RRNA-Precursors (cpd22176): synonyms a 5S rRNA precursor; MetaCyc 5S-RRNA-Precursors; reaction: 2 H2O + 5S-RRNA-Precursors <=> Mature-5S-rRNAs + 2 Oligonucleotides (rxn17838)
2-amino-4-hydroxy-6-(erythro-1,2,3-trihydroxypropyl dihydropteridine triphosphate (cpd22178): formula C9H15N5O13P3, charge -3, mass 497.0; SMILES NC1=[NH+]C(=O)C2N=C([C@H](O)[C@H](O)COP(=O)([O-])OP(=O)([O-])OP(=O)([O-])[O-])CNC2N1; InChIKey NTKATOSHVDZIIF-JEUXIKPASA-K; synonyms 6-(L-erythro-1,2-Dihydroxypropyl 3-triphosphate)-7,8-dihydropterin; 6-[(1S,2R)-1,2-dihydroxy-3-triphosphooxypropyl]-7,8-dihydropterin; MetaCyc 6-1S2R-12-DIHYDROXY-3-TRIPHOSPHOOXY
6-2-N-ACETYL-ETCETERA-MANNOSYL-R (cpd22179): formula C23H38N2O17R3, charge 1; SMILES *[NH2+][C@H](C(*)=O)C(*)O[C@H]1[C@H](O)[C@H](O)[C@H](O)O[C@@H]1CO[C@H]1O[C@H](CO)[C@@H](O)[C@H](O)[C@@H]1O[C@@H]1O[C@H](CO)[C@@H](O)[C@H](O)[C@H]1NC(C)=O; synonyms 6-(2-[N-acetyl-beta-D-glucosaminyl]-alpha-D-mannosyl)-beta-D-mannosyl-R; 6-(2-[N-acetyl-beta-D-glucosaminyl]-alpha-D-mannosyl)-beta-D-mannosyl-[glycoprotein]; N-acetyl-beta-D-glucosaminyl-(1->2)-alpha-D-mannosyl-(1->6)-beta-D-mannosyl-R; MetaCyc 6-2-N-ACETYL-ETCETERA-MANNOSYL-R; reaction: UDP-N-acetylglucosamine + 6-2-N-ACETYL-ETCETERA-MANNOSYL-R <=> UDP + 6-26-BISN-ACETYL-ETCETERA-MANNOSYL-R (rxn17533)
6-26-BISN-ACETYL-ETCETERA-MANNOSYL-R (cpd22180): formula C28H47N2O21R, charge 0; SMILES *O[C@H]1[C@H](O)[C@H](O)[C@H](O)O[C@@H]1CO[C@H]1O[C@H](CO[C@@H]2O[C@H](CO)[C@@H](O)[C@H](O)[C@H]2NC(C)=O)[C@@H](O)[C@H](O)[C@@H]1O[C@@H]1O[C@H](CO)[C@@H](O)[C@H](O)[C@H]1NC(C)=O; synonyms N-acetyl-beta-D-glucosaminyl-(1->2)-[N-acetyl-beta-D-glucosaminyl-(1->6)]-alpha-D-mannosyl-(1->6)-beta-D-mannosyl-R; MetaCyc 6-26-BISN-ACETYL-ETCETERA-MANNOSYL-R; reaction: UDP-N-acetylglucosamine + 6-2-N-ACETYL-ETCETERA-MANNOSYL-R <=> UDP + 6-26-BISN-ACETYL-ETCETERA-MANNOSYL-R (rxn17533)